Pathway: L-arginine biosynthesis
Organism: Burkholderia lata (strain ATCC 17760 / DSM 23089 / LMG 22485 / NCIMB 9086 / R18194 / 383)

Class: Amino-acid biosynthesis

Sub-pathway: L-arginine from L-ornithine and carbamoyl phosphate
Step 1 of 3: Ornithine carbamoyltransferase, gene argF (Bcep18194_A5885), UniProt Q39DI7, EC 2.1.3.3
  carbamoyl phosphate + L-ornithine = L-citrulline + phosphate + H(+) [RHEA:19513]
  Location: Cytoplasm
  Evidence for the pathway: by sequence model
Step 2 of 3: Argininosuccinate synthase, gene argG (Bcep18194_B2399), UniProt Q392V6, EC 6.3.4.5
  L-citrulline + L-aspartate + ATP = 2-(N(omega)-L-arginino)succinate + AMP + diphosphate + H(+) [RHEA:10932]
  Location: Cytoplasm
  Evidence for the pathway: by sequence model
Step 3 of 3: Argininosuccinate lyase, gene argH (Bcep18194_A5760), UniProt Q39DW2, EC 4.3.2.1
  2-(N(omega)-L-arginino)succinate = fumarate + L-arginine [RHEA:24020]
  Location: Cytoplasm
  Evidence for the pathway: by sequence model

Sub-pathway: L-ornithine and N-acetyl-L-glutamate from L-glutamate and N(2)-acetyl-L-ornithine (cyclic)
Step 1 of 1: Arginine biosynthesis bifunctional protein ArgJ, gene argJ (Bcep18194_A3655), UniProt Q39JW0, EC 2.3.1.35, 2.3.1.1
  N(2)-acetyl-L-ornithine + L-glutamate = N-acetyl-L-glutamate + L-ornithine [RHEA:15349]
  L-glutamate + acetyl-CoA = N-acetyl-L-glutamate + CoA + H(+) [RHEA:24292]
  Location: Cytoplasm
  Evidence for the pathway: by sequence model

Sub-pathway: N(2)-acetyl-L-ornithine from L-glutamate
Step 1 of 4: Arginine biosynthesis bifunctional protein ArgJ, gene argJ (Bcep18194_A3655), UniProt Q39JW0, EC 2.3.1.35, 2.3.1.1
  N(2)-acetyl-L-ornithine + L-glutamate = N-acetyl-L-glutamate + L-ornithine [RHEA:15349]
  L-glutamate + acetyl-CoA = N-acetyl-L-glutamate + CoA + H(+) [RHEA:24292]
  Location: Cytoplasm
  Function: Catalyzes two activities which are involved in the cyclic version of arginine biosynthesis: the synthesis of N-acetylglutamate from glutamate and acetyl-CoA as the acetyl donor, and of ornithine by transacetylation between N(2)-acetylornithine and glutamate.
  Evidence for the pathway: by sequence model
Step 2 of 4: Acetylglutamate kinase, gene argB (Bcep18194_A6447), UniProt Q39BX5, EC 2.7.2.8
  N-acetyl-L-glutamate + ATP = N-acetyl-L-glutamyl 5-phosphate + ADP [RHEA:14629]
  Location: Cytoplasm
  Function: Catalyzes the ATP-dependent phosphorylation of N-acetyl-L-glutamate.
  Evidence for the pathway: by sequence model
Step 3 of 4: N-acetyl-gamma-glutamyl-phosphate reductase, gene argC (Bcep18194_B3171), UniProt Q38ZT5, EC 1.2.1.38
  N-acetyl-L-glutamate 5-semialdehyde + phosphate + NADP(+) = N-acetyl-L-glutamyl 5-phosphate + NADPH + H(+) [RHEA:21588]
  Location: Cytoplasm
  Function: Catalyzes the NADPH-dependent reduction of N-acetyl-5-glutamyl phosphate to yield N-acetyl-L-glutamate 5-semialdehyde.
  Evidence for the pathway: by sequence model
